Bhartiya2003_Tryptophan_operon (BioModels BIOMD0000000062)

Organism: Escherichia coli
Publication: PMID 12787031
Annotated as: GO:0000162

SBML level 2 code originaly generated for the JWS Online project by Jacky Snoep using PySCeS
Run this model online at http://jjj.biochem.sun.ac.za
To cite JWS Online please refer to: Olivier, B.G. and Snoep, J.L. (2004) Web-based modelling using JWS Online , Bioinformatics, 20:2143-2144
BioModels Curation : The model reproduces Fig 3 of the publication. By substituting a value of 1.4 for Tex it is possible to reproduce Fig 3C and 3D(iii), Fig 3A and 3D(i), are obtained by setting Tex=0. Also, note that the tryptophan concentrations have been normalized by 82 micromolar in the figures; the normalized concetrations can be obtained via the parameters To/s/t_norm. The model was successfully tested on MathSBML and Copasi.

Compartments: cell (size 1) GO:0005623

Species
- Anthranilate synthase: symbol Enz; initial 0; UniProt P00895 trpE
- Synthesized tryptophan: symbol Ts; initial 0; CHEBI:27897; KEGG C00806
- Total tryptophan: symbol Tt; initial 0; CHEBI:27897; KEGG C00806
- exog. Trp: symbol To; fixed

Reactions
1. Anthranilate synthase synthesis: (nothing) => Anthranilate synthase
   modifier: Total tryptophan (lowers the rate)
   rate = compartment * k1 * ki1^nH * Ot / (ki1^nH + Tt^nH)
   with k1 = 65 per min, ki1 = 3.53 microM, nH = 1.92, Ot = 0.0033 microM
   GO:0006417
2. Enzyme dilution due to cell growth: Anthranilate synthase => (nothing)
   rate = compartment * mu * Enz
   with mu = 0.01 per min
3. Tryptophan synthesis: (nothing) => Synthesized tryptophan
   modifiers: Anthranilate synthase (raises the rate), Total tryptophan (lowers the rate)
   rate = compartment * k2 * Enz * Ki2 / (Ki2 + Tt)
   with k2 = 25 per min, Ki2 = 810 microM
   GO:0000162
4. Tryptophan consumption for protein synthesis: Synthesized tryptophan => (nothing)
   rate = compartment * g * Ts / (Kg + Ts)
   with g = 25 microM per min, Kg = 0.2 microM
   GO:0006412
5. Tryptophan dilution due to cell growth: Synthesized tryptophan => (nothing)
   rate = compartment * mu * Ts
   with mu = 0.01 per min

Rules and equations
- To = Tomax * Tex / (Tex * (1 + Ts / f_val) + e_val)
- Tt = To + Ts
- Enz_norm = Enz / 1
- Ts_norm = Ts / 82
- Tt_norm = Tt / 82
- To_norm = To / 82

Parameters
Tomax = 100 microM; Tex = 0.14 microM; e_val = 0.9 microM; f_val = 380 microM